Organism: Bacillus cereus (strain ATCC 14579 / DSM 31 / CCUG 7414 / JCM 2152 / NBRC 15305 / NCIMB 9373 / NCTC 2599 / NRRL B-3711)

Sub-pathway: sn-glycerol 3-phosphate from glycerol
Step 1 of 1: Glycerol kinase, gene glpK (BC_1035), UniProt Q81GZ2, EC 2.7.1.30
  glycerol + ATP = sn-glycerol 3-phosphate + ADP + H(+) [RHEA:21644]
  Regulation: Activated by phosphorylation and inhibited by fructose 1,6-bisphosphate (FBP).
  Function: Key enzyme in the regulation of glycerol uptake and metabolism. Catalyzes the phosphorylation of glycerol to yield sn-glycerol 3-phosphate.
  Evidence for the pathway: by sequence model

Pathway: glycerol degradation via glycerol kinase pathway (polyol metabolism) in Bacillus cereus (strain ATCC 14579 / DSM 31 / CCUG 7414 / JCM 2152 / NBRC 15305 / NCIMB 9373 / NCTC 2599 / NRRL B-3711).
